Pathway figure: Longitudinal shear stress response in human endothelial cells to atheroprone and atheroprotective conditions
Paper: Longitudinal shear stress response in human endothelial cells to atheroprone and atheroprotective conditions. Mano R. Maurya, et al. Proc Natl Acad Sci U S A. 2021 Jan 26;118(4):e2023236118. PMC7848718, F4
Possible Homo sapiens genes, matched automatically to the figure's text: TF, NFE2L2, NFKB1, SP1, MAPK10, MAPK14, CAT, TXN2, TXNRD1, TXNRD2, GCLC, MT1X, NOX1, CYBB, NOX3, HMOX1, GPX1, GPX3, NQO1, UGT1A6, JUNB, FOS, XDH, MAOA, GSR, GSTT2, MGST1, SOD1, SOD2, SOD3, NFIX, CYP1A1, NOX4

Caption: Comparison of OS vs. PS differential expression response of (A) HAECs and (B) HUVECs for Oxidative Stress pathway (WikiPathways)-related genes. Color scale of log2 fold changes: −1 (blue) to 0 (white) to +1 (red). The overall response at the pathway level is similar for the two cell types, although some genes show stronger fold changes in HAECs vs. HUVECs (e.g., NOX4) or weaker fold changes in HAECs vs. HUVECs (e.g., CYP1A1 or SOD2). For some genes, e.g., JUNB, the difference is temporal.
